Organism: Saccharomyces cerevisiae S288C
Assembly: Heterotrimer

Components:
1. ISW1 (ISWI chromatin-remodeling complex ATPase ISW1, UniProt P38144), 1 copy
2. IOC4 (ISWI one complex protein 4, UniProt Q04213), 1 copy
3. IOC2 (ISWI one complex protein 2, UniProt Q12072), 1 copy

EC: 3.6.1.-
Evidence: physical interaction evidence used in manual assertion (ECO:0000353); intact:EBI-1250684

Complex: ISW1b chromatin remodeling complex
Complex Portal accession: CPX-636
Also called: ISW1b complex; Imitation switch complex 1b

ATP-dependent chromatin remodeling complex, however ISW1b has a low affinity for nucleosomes resulting in a loss of nucleosome spacing and sliding activities. Appears to play a role in response to increases in temperature and is required for the transcriptional repression of a number of genes, this set differs from those repressed by ISW1a (CPX-637) with which it shares a catalytic subunit.

Gene Ontology: Isw1 complex (GO:0016587); chromatin remodeling (GO:0006338); DNA-dependent ATPase activity (GO:0008094); ATP binding (GO:0005524); DNA binding (GO:0003677); regulation of transcription, DNA-templated (GO:0006355); response to heat (GO:0009408); ATPase-dependent chromatin remodeler activity (GO:0140658)